branched-chain alpha-keto dehydrogenase complex

Organism: Homo sapiens
Cofactors: Thiamine pyrophosphate, FAD, Thiamine pyrophosphate

Subunits
Lipoamide acyltransferase component of branched-chain alpha-keto acid dehydrogenase complex, mitochondrial (DBT, UniProt P11182), EC 2.3.1.168. The branched-chain alpha-keto dehydrogenase complex catalyzes the overall conversion of alpha-keto acids to acyl-CoA and CO(2). It contains multiple copies of three enzymatic components: branched-chain alpha-keto acid decarboxylase (E1), lipoamide acyltransferase (E2) and lipoamide dehydrogenase (E3).
Dihydrolipoyl dehydrogenase, mitochondrial (DLD, UniProt P09622), EC 1.8.1.4. Lipoamide dehydrogenase is a component of the glycine cleavage system as well as of the alpha-ketoacid dehydrogenase complexes. Involved in the hyperactivation of spermatazoa during capacitation and in the spermatazoal acrosome reaction.
2-oxoisovalerate dehydrogenase subunit beta, mitochondrial (BCKDHB, UniProt P21953), EC 1.2.4.4. The branched-chain alpha-keto dehydrogenase complex catalyzes the overall conversion of alpha-keto acids to acyl-CoA and CO(2). It contains multiple copies of three enzymatic components: branched-chain alpha-keto acid decarboxylase (E1), lipoamide acyltransferase (E2) and lipoamide dehydrogenase (E3).
2-oxoisovalerate dehydrogenase subunit alpha, mitochondrial (BCKDHA, UniProt P12694), EC 1.2.4.4. The branched-chain alpha-keto dehydrogenase complex catalyzes the overall conversion of alpha-keto acids to acyl-CoA and CO(2). It contains multiple copies of three enzymatic components: branched-chain alpha-keto acid decarboxylase (E1), lipoamide acyltransferase (E2) and lipoamide dehydrogenase (E3).

Reactions catalysed
2-Ketobutyric acid + Coenzyme A + NAD => Propionyl-CoA + NADH